hsa-miR-302c-3p
Organism: Homo sapiens
Identifier: MIMAT0000717

Regulation collected from pathway and interaction resources:
1. POU5F1 (POU domain, class 5, transcription factor 1) induces transcription of hsa-miR-302c-3p [ENCODE, TransmiR; PMID 18710938, 18725401, 21151097]
2. SOX2 (Transcription factor SOX-2) induces transcription of hsa-miR-302c-3p [TransmiR; PMID 18710938, 18725401]
3. JMJD1C (Jumonji domain-containing protein 1C) induces transcription of hsa-miR-302c-3p [TransmiR; PMID 24318875]
4. NANOG (Homeobox protein NANOG) induces transcription of hsa-miR-302c-3p [TransmiR; PMID 24040406]
5. PTEN (Phosphatidylinositol 3,4,5-trisphosphate 3-phosphatase and dual-specificity protein phosphatase PTEN) induces transcription of hsa-miR-302c-3p [TransmiR; PMID 20388916]
6. SMAD1 (SMAD family member 1) represses transcription of hsa-miR-302c-3p [TransmiR; PMID 22988237]
7. SMAD4 (SMAD family member 4) represses transcription of hsa-miR-302c-3p [TransmiR; PMID 22988237]
8. ZFP42 (Zinc finger protein 42 homolog) induces transcription of hsa-miR-302c-3p [TransmiR; PMID 18725401]